BCL6B
Organism: Homo sapiens
Identifier: Q8N143
Protein name: B-cell CLL/lymphoma 6 member B protein

Regulation collected from pathway and interaction resources:
1. Binding partners, no direction known: BCL6 [HINT, HPRD, InnateDB, Lit-BM-17; PMID 12659862, 9632807, 25416956]

Intercellular roles and location: intracellular